Organism: Homo sapiens
Source: DGIdb, category

Members (14):
PIK3C2A, PIK3C2B, PIK3C2G, PIK3C3, PIK3CA, PIK3CB, PIK3CD, PIK3CG, PIK3R1, PIK3R2, PIK3R3, PIK3R4, PIK3R5, PIK3R6

Category: PHOSPHATIDYLINOSITOL 3 KINASE